A human signalling or metabolic network element (an asterisk marks a variant)

Definition:
mRNA(pre) -- FUS -> mRNA

Steps:
1. mRNA(pre) (RNA) is converted or moved to mRNA (RNA) by FUS.

Metabolites:
* RNA (C00046)
* RNA (C00046)

Genes:
* FUS; FUS RNA binding protein (GeneID 2521)

The network described above: FUS-regulated splicing
KEGG network element N01156, Homo sapiens
Type: Reference

Network maps:
* Amyotrophic lateral sclerosis (nt06464)

Pathways:
* Nucleocytoplasmic transport (hsa03013)

References:
* Verma A. Altered RNA metabolism and amyotrophic lateral sclerosis. Ann Indian Acad Neurol 14:239-44 (2011) doi:10.4103/0972-2327.91933
* Shang Y and Huang EJ. Mechanisms of FUS mutations in familial amyotrophic lateral sclerosis. Brain Res 1647:65-78 (2016) doi:10.1016/j.brainres.2016.03.036
